Xyloglucan (cpd28355) in ModelSEED biochemistry

formula C39H61O33R5, charge 0; SMILES *O[C@@H]1O[C@H](CO)[C@@H](O[C@@H]2O[C@H](CO[C@H]3OC[C@@H](O)[C@H](O)[C@H]3O*)[C@@H](O[C@@H]3O[C@H](CO[C@H]4OC[C@@H](O)[C@H](O)[C@H]4O*)[C@@H](O[C@@H]4O[C@H](CO[C@H]5OC[C@@H](O)[C@H](O)[C@H]5O*)[C@@H](O*)[C@H](O)[C@H]4O)[C@H](O)[C@H]3O)[C@H](O)[C@H]2O)[C@H](O)[C@H]1O

Synonyms: a xyloglucan

MetaCyc Xyloglucan

Consumed in:
- Xyloglucan <=> Xyloglucan-oligosaccharides (rxn17930, EC 3.2.1.151)
- H2O + Xyloglucan <=> Xyloglucan-tetraose (rxn22754, EC 3.2.1.-)
- H2O + Xyloglucan <=> XXXG xyloglucan oligosaccharide + XXLG xyloglucan oligosaccharide + XLXG xyloglucan oligosaccharide + XLLG xyloglucan oligosaccharide (rxn22866, EC 3.2.1.155)
- Xyloglucan <=> D-Glucose + beta D-Galactose + L-Fucose + alpha-D-Xylose (rxn43704)
- H2O + Xyloglucan <=> XLXG xyloglucan oligosaccharide + XLFG xyloglucan oligosaccharide + XXFG xyloglucan oligosaccharide (rxn43726, EC 3.2.1.151)